perfluorooctane sulfonic acid (part 21 of 39)
Mus musculus, Comparative Toxicogenomics Database, MeSH C076994

- [perfluorooctane sulfonic acid co-treated with Pectins] results in increased expression of MRPL15 mRNA (PMID 36331819)
- [perfluorooctane sulfonic acid co-treated with Cellulose] results in increased expression of MRPL16 mRNA (PMID 36331819)
- [perfluorooctane sulfonic acid co-treated with Inulin] results in increased expression of MRPL16 mRNA (PMID 36331819)
- [perfluorooctane sulfonic acid co-treated with Pectins] results in increased expression of MRPL16 mRNA (PMID 36331819)
- [perfluorooctane sulfonic acid co-treated with Cellulose] results in increased expression of MRPL17 mRNA (PMID 36331819)
- [perfluorooctane sulfonic acid co-treated with Pectins] results in increased expression of MRPL17 mRNA (PMID 36331819)
- [perfluorooctane sulfonic acid co-treated with Cellulose] results in increased expression of MRPL19 mRNA (PMID 36331819)
- [perfluorooctane sulfonic acid co-treated with Pectins] results in increased expression of MRPL19 mRNA (PMID 36331819)
- [perfluorooctane sulfonic acid co-treated with Cellulose] results in increased expression of MRPL23 mRNA (PMID 36331819)
- [perfluorooctane sulfonic acid co-treated with Pectins] results in increased expression of MRPL23 mRNA (PMID 36331819)
- [perfluorooctane sulfonic acid co-treated with Cellulose] results in increased expression of MRPL30 mRNA (PMID 36331819)
- [perfluorooctane sulfonic acid co-treated with Pectins] results in increased expression of MRPL33 mRNA (PMID 36331819)
- [perfluorooctane sulfonic acid co-treated with Cellulose] results in increased expression of MRPL38 mRNA (PMID 36331819)
- [perfluorooctane sulfonic acid co-treated with Cellulose] results in increased expression of MRPL42 mRNA (PMID 36331819)
- [perfluorooctane sulfonic acid co-treated with Cellulose] results in increased expression of MRPL43 mRNA (PMID 36331819)
- [perfluorooctane sulfonic acid co-treated with Cellulose] results in increased expression of MRPL45 mRNA (PMID 36331819)
- [perfluorooctane sulfonic acid co-treated with Inulin] results in increased expression of MRPL45 mRNA (PMID 36331819)
- [perfluorooctane sulfonic acid co-treated with Pectins] results in increased expression of MRPL45 mRNA (PMID 36331819)
- [perfluorooctane sulfonic acid co-treated with Cellulose] results in increased expression of MRPL46 mRNA (PMID 36331819)
- [perfluorooctane sulfonic acid co-treated with Cellulose] results in increased expression of MRPL47 mRNA (PMID 36331819)
- [perfluorooctane sulfonic acid co-treated with Inulin] results in increased expression of MRPL49 mRNA (PMID 36331819)
- [perfluorooctane sulfonic acid co-treated with Cellulose] results in increased expression of MRPL50 mRNA (PMID 36331819)
- [perfluorooctane sulfonic acid co-treated with Pectins] results in increased expression of MRPL50 mRNA (PMID 36331819)
- [Dietary Fats co-treated with perfluorooctane sulfonic acid] results in increased expression of MRPL51 mRNA (PMID 33483757)
- [perfluorooctane sulfonic acid co-treated with Cellulose] results in increased expression of MRPL54 mRNA (PMID 36331819)
- [perfluorooctane sulfonic acid co-treated with Inulin] results in increased expression of MRPL54 mRNA (PMID 36331819)
- [perfluorooctane sulfonic acid co-treated with Pectins] results in increased expression of MRPL54 mRNA (PMID 36331819)
- [perfluorooctane sulfonic acid co-treated with Cellulose] results in increased expression of MRPS10 mRNA (PMID 36331819)
- [perfluorooctane sulfonic acid co-treated with Inulin] results in increased expression of MRPS10 mRNA (PMID 36331819)
- [perfluorooctane sulfonic acid co-treated with Cellulose] results in decreased expression of MRPS12 mRNA (PMID 36331819)
- [perfluorooctane sulfonic acid co-treated with Cellulose] results in increased expression of MRPS14 mRNA (PMID 36331819)
- [perfluorooctane sulfonic acid co-treated with Inulin] results in increased expression of MRPS14 mRNA (PMID 36331819)
- [perfluorooctane sulfonic acid co-treated with Inulin] results in increased expression of MRPS15 mRNA (PMID 36331819)
- [perfluorooctane sulfonic acid co-treated with Cellulose] results in increased expression of MRPS17 mRNA (PMID 36331819)
- [perfluorooctane sulfonic acid co-treated with Cellulose] results in increased expression of MRPS18A mRNA (PMID 36331819)
- [perfluorooctane sulfonic acid co-treated with Cellulose] results in increased expression of MRPS18B mRNA (PMID 36331819)
- [perfluorooctane sulfonic acid co-treated with Cellulose] results in increased expression of MRPS2 mRNA (PMID 36331819)
- [perfluorooctane sulfonic acid co-treated with Cellulose] results in increased expression of MRPS21 mRNA (PMID 36331819)
- [perfluorooctane sulfonic acid co-treated with Cellulose] results in increased expression of MRPS27 mRNA (PMID 36331819)
- [perfluorooctane sulfonic acid co-treated with Cellulose] results in increased expression of MRPS28 mRNA (PMID 36331819)
- [perfluorooctane sulfonic acid co-treated with Inulin] results in increased expression of MRPS28 mRNA (PMID 36331819)
- [perfluorooctane sulfonic acid co-treated with Pectins] results in increased expression of MRPS28 mRNA (PMID 36331819)
- [perfluorooctane sulfonic acid co-treated with Cellulose] results in increased expression of MRPS30 mRNA (PMID 36331819)
- [perfluorooctane sulfonic acid co-treated with Pectins] results in increased expression of MRPS30 mRNA (PMID 36331819)
- [perfluorooctane sulfonic acid co-treated with Pectins] results in decreased expression of MRPS31 mRNA (PMID 36331819)
- [perfluorooctane sulfonic acid co-treated with Cellulose] results in increased expression of MRPS34 mRNA (PMID 36331819)
- [perfluorooctane sulfonic acid co-treated with Cellulose] results in increased expression of MRPS35 mRNA (PMID 36331819)
- [perfluorooctane sulfonic acid co-treated with Cellulose] results in increased expression of MRPS36 mRNA (PMID 36331819)
- [perfluorooctane sulfonic acid co-treated with Pectins] results in increased expression of MRPS36 mRNA (PMID 36331819)
- [perfluorooctane sulfonic acid co-treated with Cellulose] results in increased expression of MRPS5 mRNA (PMID 36331819)
- [perfluorooctane sulfonic acid co-treated with Inulin] results in increased expression of MRPS5 mRNA (PMID 36331819)
- [perfluorooctane sulfonic acid co-treated with Cellulose] results in increased expression of MRPS6 mRNA (PMID 36331819)
- [perfluorooctane sulfonic acid co-treated with Cellulose] results in increased expression of MRPS7 mRNA (PMID 36331819)
- [perfluorooctane sulfonic acid co-treated with Cellulose] results in increased expression of MRTO4 mRNA (PMID 36331819)
- [perfluorooctane sulfonic acid co-treated with Inulin] results in increased expression of MRTO4 mRNA (PMID 36331819)
- [perfluorooctane sulfonic acid co-treated with Pectins] results in increased expression of MS4A1 mRNA (PMID 36331819)
- [perfluorooctane sulfonic acid co-treated with Cellulose] results in increased expression of MS4A4A mRNA (PMID 36331819)
- [perfluorooctane sulfonic acid co-treated with Cellulose] results in increased expression of MS4A4C mRNA (PMID 36331819)
- [perfluorooctane sulfonic acid co-treated with Inulin] results in decreased expression of MS4A6B mRNA (PMID 36331819)
- [perfluorooctane sulfonic acid co-treated with Cellulose] results in increased expression of MS4A6D mRNA (PMID 36331819)
- [perfluorooctane sulfonic acid co-treated with Pectins] results in decreased expression of MSH6 mRNA (PMID 36331819)
- [perfluorooctane sulfonic acid co-treated with Cellulose] results in decreased expression of MSL1 mRNA (PMID 36331819)
- [perfluorooctane sulfonic acid co-treated with Cellulose] results in decreased expression of MSL2 mRNA (PMID 36331819)
- [perfluorooctane sulfonic acid co-treated with Pectins] results in decreased expression of MSL2 mRNA (PMID 36331819)
- [perfluorooctane sulfonic acid co-treated with Cellulose] results in increased expression of MSL3L2 mRNA (PMID 36331819)
- [perfluorooctane sulfonic acid co-treated with Pectins] results in increased expression of MSL3L2 mRNA (PMID 36331819)
- [perfluorooctane sulfonic acid co-treated with Cellulose] results in increased expression of MSRA mRNA (PMID 36331819)
- [perfluorooctane sulfonic acid co-treated with Inulin] results in increased expression of MSRA mRNA (PMID 36331819)
- [perfluorooctane sulfonic acid co-treated with Pectins] results in increased expression of MSRA mRNA (PMID 36331819)
- [perfluorooctane sulfonic acid co-treated with Cellulose] results in decreased expression of MSRB1 mRNA (PMID 36331819)
- [perfluorooctane sulfonic acid co-treated with Pectins] results in decreased expression of MSRB1 mRNA (PMID 36331819)
- [perfluorooctane sulfonic acid co-treated with Cellulose] results in increased expression of MSRB2 mRNA (PMID 36331819)
- [perfluorooctane sulfonic acid co-treated with Inulin] results in increased expression of MSRB2 mRNA (PMID 36331819)
- [perfluorooctane sulfonic acid co-treated with Pectins] results in increased expression of MSRB2 mRNA (PMID 36331819)
- [perfluorooctane sulfonic acid co-treated with Pectins] results in decreased expression of MSRB3 mRNA (PMID 36331819)
- [perfluorooctane sulfonic acid co-treated with Cellulose] results in increased expression of MSTO1 mRNA (PMID 36331819)
- [perfluorooctane sulfonic acid co-treated with Inulin] results in increased expression of MSTO1 mRNA (PMID 36331819)
- [perfluorooctane sulfonic acid co-treated with Cellulose] results in increased expression of MT1 mRNA (PMID 36331819)
- [perfluorooctane sulfonic acid co-treated with Pectins] results in increased expression of MT1 mRNA (PMID 36331819)
- [perfluorooctane sulfonic acid co-treated with Pectins] results in increased expression of MT2 mRNA (PMID 36331819)
- [perfluorooctane sulfonic acid co-treated with Cellulose] results in increased expression of MTA1 mRNA (PMID 36331819)
- [perfluorooctane sulfonic acid co-treated with Cellulose] results in increased expression of MTA3 mRNA (PMID 36331819)
- [perfluorooctane sulfonic acid co-treated with Cellulose] results in increased expression of MTAP mRNA (PMID 36331819)
- [perfluorooctane sulfonic acid co-treated with Inulin] results in increased expression of MTAP mRNA (PMID 36331819)
- [perfluorooctane sulfonic acid co-treated with Pectins] results in increased expression of MTAP mRNA (PMID 36331819)
- [perfluorooctane sulfonic acid co-treated with Cellulose] results in decreased expression of MTARC1 mRNA (PMID 36331819)
- [perfluorooctane sulfonic acid co-treated with Cellulose] results in decreased expression of MTCH1 mRNA (PMID 36331819)
- [perfluorooctane sulfonic acid co-treated with Inulin] results in decreased expression of MTCL2 mRNA (PMID 36331819)
- [perfluorooctane sulfonic acid co-treated with Pectins] results in decreased expression of MTCL2 mRNA (PMID 36331819)
- [perfluorooctane sulfonic acid co-treated with Pectins] results in increased expression of MT-CO1 mRNA (PMID 36331819)
- [perfluorooctane sulfonic acid co-treated with Cellulose] results in increased expression of MTERF2 mRNA (PMID 36331819)
- [perfluorooctane sulfonic acid co-treated with Pectins] results in increased expression of MTERF2 mRNA (PMID 36331819)
- [perfluorooctane sulfonic acid co-treated with Cellulose] results in increased expression of MTERF4 mRNA (PMID 36331819)
- [perfluorooctane sulfonic acid co-treated with Pectins] results in increased expression of MTERF4 mRNA (PMID 36331819)
- [perfluorooctane sulfonic acid co-treated with Inulin] results in decreased expression of MTF1 mRNA (PMID 36331819)
- [perfluorooctane sulfonic acid co-treated with Cellulose] results in decreased expression of MTFP1 mRNA (PMID 36331819)
- [perfluorooctane sulfonic acid co-treated with Pectins] results in decreased expression of MTFP1 mRNA (PMID 36331819)
- [perfluorooctane sulfonic acid co-treated with Cellulose] results in increased expression of MTHFD1L mRNA (PMID 36331819)
- [perfluorooctane sulfonic acid co-treated with Inulin] results in decreased expression of MTHFD1L mRNA (PMID 36331819)
- [perfluorooctane sulfonic acid co-treated with Pectins] results in increased expression of MTHFD1L mRNA (PMID 36331819)
- [perfluorooctane sulfonic acid co-treated with Cellulose] results in increased expression of MTHFD2 mRNA (PMID 36331819)
- [perfluorooctane sulfonic acid co-treated with Cellulose] results in decreased expression of MTHFR mRNA (PMID 36331819)
- [perfluorooctane sulfonic acid co-treated with Inulin] results in decreased expression of MTHFR mRNA (PMID 36331819)
- [perfluorooctane sulfonic acid co-treated with Pectins] results in decreased expression of MTHFR mRNA (PMID 36331819)
- [perfluorooctane sulfonic acid co-treated with Cellulose] results in decreased expression of MTMR1 mRNA (PMID 36331819)
- [perfluorooctane sulfonic acid co-treated with Cellulose] results in increased expression of MTMR11 mRNA (PMID 36331819)
- [perfluorooctane sulfonic acid co-treated with Cellulose] results in decreased expression of MTMR3 mRNA (PMID 36331819)
- [perfluorooctane sulfonic acid co-treated with Cellulose] results in decreased expression of MTMR4 mRNA (PMID 36331819)
- [perfluorooctane sulfonic acid co-treated with Cellulose] results in decreased expression of MTMR9 mRNA (PMID 36331819)
- [perfluorooctane sulfonic acid co-treated with Inulin] results in decreased expression of MTNR1A mRNA (PMID 36331819)
- [perfluorooctane sulfonic acid co-treated with Cellulose] results in decreased expression of MTPN mRNA (PMID 36331819)
- [perfluorooctane sulfonic acid co-treated with Cellulose] results in increased expression of MT-RNR1 mRNA (PMID 36331819)
- [Dietary Fats co-treated with perfluorooctane sulfonic acid] results in increased expression of MTTP protein (PMID 32979393)
- [perfluorooctane sulfonic acid co-treated with Cellulose] results in decreased expression of MTTP mRNA (PMID 36331819)
- [perfluorooctane sulfonic acid co-treated with Cellulose] results in decreased expression of MTUS1 mRNA (PMID 36331819)
- [perfluorooctane sulfonic acid co-treated with Cellulose] results in decreased expression of MUG1 mRNA (PMID 36331819)
- [perfluorooctane sulfonic acid co-treated with Inulin] results in decreased expression of MUG1 mRNA (PMID 36331819)
- [perfluorooctane sulfonic acid co-treated with Pectins] results in decreased expression of MUG1 mRNA (PMID 36331819)
- [perfluorooctane sulfonic acid co-treated with Cellulose] results in decreased expression of MUG2 mRNA (PMID 36331819)
- [perfluorooctane sulfonic acid co-treated with Inulin] results in decreased expression of MUG2 mRNA (PMID 36331819)
- [perfluorooctane sulfonic acid co-treated with Pectins] results in decreased expression of MUG2 mRNA (PMID 36331819)
- [perfluorooctane sulfonic acid co-treated with Pectins] results in decreased expression of MUP1 mRNA (PMID 36331819)
- [perfluorooctane sulfonic acid co-treated with Cellulose] results in decreased expression of MUP11 mRNA (PMID 36331819)
- [perfluorooctane sulfonic acid co-treated with Pectins] results in decreased expression of MUP11 mRNA (PMID 36331819)
- [perfluorooctane sulfonic acid co-treated with Cellulose] results in decreased expression of MUP12 mRNA (PMID 36331819)
- [perfluorooctane sulfonic acid co-treated with Pectins] results in decreased expression of MUP12 mRNA (PMID 36331819)
- [perfluorooctane sulfonic acid co-treated with Cellulose] results in decreased expression of MUP13 mRNA (PMID 36331819)
- [perfluorooctane sulfonic acid co-treated with Pectins] results in decreased expression of MUP14 mRNA (PMID 36331819)
- [perfluorooctane sulfonic acid co-treated with Cellulose] results in decreased expression of MUP15 mRNA (PMID 36331819)
- [perfluorooctane sulfonic acid co-treated with Inulin] results in decreased expression of MUP15 mRNA (PMID 36331819)
- [perfluorooctane sulfonic acid co-treated with Pectins] results in decreased expression of MUP15 mRNA (PMID 36331819)
- [perfluorooctane sulfonic acid co-treated with Cellulose] results in decreased expression of MUP16 mRNA (PMID 36331819)
- [perfluorooctane sulfonic acid co-treated with Pectins] results in decreased expression of MUP16 mRNA (PMID 36331819)
- [perfluorooctane sulfonic acid co-treated with Cellulose] results in decreased expression of MUP17 mRNA (PMID 36331819)
- [perfluorooctane sulfonic acid co-treated with Inulin] results in decreased expression of MUP17 mRNA (PMID 36331819)
- [perfluorooctane sulfonic acid co-treated with Pectins] results in decreased expression of MUP17 mRNA (PMID 36331819)
- [perfluorooctane sulfonic acid co-treated with Cellulose] results in decreased expression of MUP18 mRNA (PMID 36331819)
- [perfluorooctane sulfonic acid co-treated with Inulin] results in decreased expression of MUP18 mRNA (PMID 36331819)
- [perfluorooctane sulfonic acid co-treated with Pectins] results in decreased expression of MUP18 mRNA (PMID 36331819)
- [perfluorooctane sulfonic acid co-treated with Pectins] results in decreased expression of MUP19 mRNA (PMID 36331819)
- [perfluorooctane sulfonic acid co-treated with Cellulose] results in decreased expression of MUP2 mRNA (PMID 36331819)
- [perfluorooctane sulfonic acid co-treated with Pectins] results in decreased expression of MUP2 mRNA (PMID 36331819)
- [perfluorooctane sulfonic acid co-treated with Inulin] results in increased expression of MUP20 mRNA (PMID 36331819)
- [perfluorooctane sulfonic acid co-treated with Cellulose] results in decreased expression of MUP21 mRNA (PMID 36331819)
- [perfluorooctane sulfonic acid co-treated with Pectins] results in decreased expression of MUP21 mRNA (PMID 36331819)
- [perfluorooctane sulfonic acid co-treated with Cellulose] results in decreased expression of MUP3 mRNA (PMID 36331819)
- [perfluorooctane sulfonic acid co-treated with Pectins] results in decreased expression of MUP3 mRNA (PMID 36331819)
- [perfluorooctane sulfonic acid co-treated with Cellulose] results in increased expression of MUP6 mRNA (PMID 36331819)
- [perfluorooctane sulfonic acid co-treated with Inulin] results in increased expression of MUP6 mRNA (PMID 36331819)
- [perfluorooctane sulfonic acid co-treated with Cellulose] results in decreased expression of MUP7 mRNA (PMID 36331819)
- [perfluorooctane sulfonic acid co-treated with Pectins] results in decreased expression of MUP7 mRNA (PMID 36331819)
- [perfluorooctane sulfonic acid co-treated with Cellulose] results in decreased expression of MUP9 mRNA (PMID 36331819)
- [perfluorooctane sulfonic acid co-treated with Inulin] results in decreased expression of MUP9 mRNA (PMID 36331819)
- [perfluorooctane sulfonic acid co-treated with Pectins] results in decreased expression of MUP9 mRNA (PMID 36331819)
- [perfluorooctane sulfonic acid co-treated with Cellulose] results in decreased expression of MUP-PS12 mRNA (PMID 36331819)
- [perfluorooctane sulfonic acid co-treated with Pectins] results in decreased expression of MUP-PS12 mRNA (PMID 36331819)
- [perfluorooctane sulfonic acid co-treated with Cellulose] results in decreased expression of MUP-PS13 mRNA (PMID 36331819)
- [perfluorooctane sulfonic acid co-treated with Inulin] results in increased expression of MUP-PS19 mRNA (PMID 36331819)
- [perfluorooctane sulfonic acid co-treated with Cellulose] results in decreased expression of MUP-PS6 mRNA (PMID 36331819)
- [perfluorooctane sulfonic acid co-treated with Cellulose] results in decreased expression of MUP-PS7 mRNA (PMID 36331819)
- [perfluorooctane sulfonic acid co-treated with Inulin] results in decreased expression of MUP-PS7 mRNA (PMID 36331819)
- [perfluorooctane sulfonic acid co-treated with Cellulose] results in decreased expression of MUP-PS8 mRNA (PMID 36331819)
- [perfluorooctane sulfonic acid co-treated with Cellulose] results in increased expression of MVB12B mRNA (PMID 36331819)
- [perfluorooctane sulfonic acid co-treated with Cellulose] results in increased expression of MVP mRNA (PMID 36331819)
- [perfluorooctane sulfonic acid co-treated with Inulin] results in increased expression of MVP mRNA (PMID 36331819)
- [perfluorooctane sulfonic acid co-treated with Pectins] results in increased expression of MVP mRNA (PMID 36331819)
- [perfluorooctane sulfonic acid co-treated with Inulin] results in decreased expression of MX2 mRNA (PMID 36331819)
- [perfluorooctane sulfonic acid co-treated with Cellulose] results in decreased expression of MXD1 mRNA (PMID 36331819)
- [perfluorooctane sulfonic acid co-treated with Cellulose] results in decreased expression of MXD4 mRNA (PMID 36331819)
- [perfluorooctane sulfonic acid co-treated with Inulin] results in decreased expression of MXRA8 mRNA (PMID 36331819)
- [perfluorooctane sulfonic acid co-treated with Cellulose] results in increased expression of MYADM mRNA (PMID 36331819)
- [perfluorooctane sulfonic acid co-treated with Inulin] results in decreased expression of MYADM mRNA (PMID 36331819)
- [perfluorooctane sulfonic acid co-treated with Cellulose] results in increased expression of MYBBP1A mRNA (PMID 36331819)
- [perfluorooctane sulfonic acid co-treated with Cellulose] results in increased expression of MYC mRNA (PMID 36331819)
- [perfluorooctane sulfonic acid co-treated with Inulin] results in increased expression of MYC mRNA (PMID 36331819)
- [perfluorooctane sulfonic acid co-treated with Pectins] results in increased expression of MYC mRNA (PMID 36331819)
- [perfluorooctane sulfonic acid co-treated with Cellulose] results in decreased expression of MYCN mRNA (PMID 36331819)
- [perfluorooctane sulfonic acid co-treated with Inulin] results in decreased expression of MYH10 mRNA (PMID 36331819)
- [perfluorooctane sulfonic acid co-treated with Cellulose] results in increased expression of MYH14 mRNA (PMID 36331819)
- [perfluorooctane sulfonic acid co-treated with Inulin] results in increased expression of MYH14 mRNA (PMID 36331819)
- [perfluorooctane sulfonic acid co-treated with Pectins] results in increased expression of MYH14 mRNA (PMID 36331819)
- [perfluorooctane sulfonic acid co-treated with Inulin] results in decreased expression of MYH9 mRNA (PMID 36331819)
- [perfluorooctane sulfonic acid co-treated with Inulin] results in decreased expression of MYL12A mRNA (PMID 36331819)
- [perfluorooctane sulfonic acid co-treated with Cellulose] results in decreased expression of MYLK mRNA (PMID 36331819)
- [perfluorooctane sulfonic acid co-treated with Pectins] results in decreased expression of MYLK mRNA (PMID 36331819)
- [perfluorooctane sulfonic acid co-treated with Inulin] results in decreased expression of MYO10 mRNA (PMID 36331819)
- [perfluorooctane sulfonic acid co-treated with Cellulose] results in increased expression of MYO15B mRNA (PMID 36331819)
- [perfluorooctane sulfonic acid co-treated with Inulin] results in increased expression of MYO15B mRNA (PMID 36331819)
- [perfluorooctane sulfonic acid co-treated with Pectins] results in increased expression of MYO15B mRNA (PMID 36331819)
- [perfluorooctane sulfonic acid co-treated with Inulin] results in decreased expression of MYO18A mRNA (PMID 36331819)
- [perfluorooctane sulfonic acid co-treated with Cellulose] results in decreased expression of MYO1B mRNA (PMID 36331819)
- [perfluorooctane sulfonic acid co-treated with Inulin] results in decreased expression of MYO1B mRNA (PMID 36331819)
- [perfluorooctane sulfonic acid co-treated with Pectins] results in decreased expression of MYO1B mRNA (PMID 36331819)
- [perfluorooctane sulfonic acid co-treated with Inulin] results in decreased expression of MYO1D mRNA (PMID 36331819)
- [perfluorooctane sulfonic acid co-treated with Pectins] results in decreased expression of MYO1D mRNA (PMID 36331819)
- [perfluorooctane sulfonic acid co-treated with Cellulose] results in decreased expression of MYO1E mRNA (PMID 36331819)
- [perfluorooctane sulfonic acid co-treated with Inulin] results in decreased expression of MYO1E mRNA (PMID 36331819)
- [perfluorooctane sulfonic acid co-treated with Pectins] results in decreased expression of MYO1E mRNA (PMID 36331819)
- [perfluorooctane sulfonic acid co-treated with Cellulose] results in increased expression of MYO5B mRNA (PMID 36331819)
- [perfluorooctane sulfonic acid co-treated with Inulin] results in increased expression of MYO5B mRNA (PMID 36331819)
- [perfluorooctane sulfonic acid co-treated with Pectins] results in increased expression of MYO5B mRNA (PMID 36331819)
- [perfluorooctane sulfonic acid co-treated with Cellulose] results in decreased expression of MYO6 mRNA (PMID 36331819)
- [perfluorooctane sulfonic acid co-treated with Cellulose] results in decreased expression of MYRF mRNA (PMID 36331819)
- [perfluorooctane sulfonic acid co-treated with Cellulose] results in decreased expression of N4BP2 mRNA (PMID 36331819)
- [perfluorooctane sulfonic acid co-treated with Pectins] results in decreased expression of NAA15 mRNA (PMID 36331819)
- [perfluorooctane sulfonic acid co-treated with Cellulose] results in increased expression of NAA38 mRNA (PMID 36331819)
- [perfluorooctane sulfonic acid co-treated with Pectins] results in increased expression of NAA38 mRNA (PMID 36331819)
- [perfluorooctane sulfonic acid co-treated with Cellulose] results in decreased expression of NAA60 mRNA (PMID 36331819)
- [perfluorooctane sulfonic acid co-treated with Pectins] results in decreased expression of NAA60 mRNA (PMID 36331819)
- [perfluorooctane sulfonic acid co-treated with Inulin] results in increased expression of NAALADL2 mRNA (PMID 36331819)
- [perfluorooctane sulfonic acid co-treated with Cellulose] results in decreased expression of NAB1 mRNA (PMID 36331819)
- [perfluorooctane sulfonic acid co-treated with Cellulose] results in decreased expression of NAB2 mRNA (PMID 36331819)
- [perfluorooctane sulfonic acid co-treated with Inulin] results in decreased expression of NAB2 mRNA (PMID 36331819)
- [perfluorooctane sulfonic acid co-treated with Cellulose] results in increased expression of NABP1 mRNA (PMID 36331819)
- [perfluorooctane sulfonic acid co-treated with Pectins] results in increased expression of NABP1 mRNA (PMID 36331819)
- [perfluorooctane sulfonic acid co-treated with Cellulose] results in increased expression of NACAD mRNA (PMID 36331819)
- [perfluorooctane sulfonic acid co-treated with Cellulose] results in decreased expression of NACC2 mRNA (PMID 36331819)
- [perfluorooctane sulfonic acid co-treated with Cellulose] results in increased expression of NADK mRNA (PMID 36331819)
- [perfluorooctane sulfonic acid co-treated with Inulin] results in increased expression of NADK mRNA (PMID 36331819)
- [perfluorooctane sulfonic acid co-treated with Pectins] results in increased expression of NADK mRNA (PMID 36331819)
- [perfluorooctane sulfonic acid co-treated with Inulin] results in increased expression of NADK2 mRNA (PMID 36331819)
- [perfluorooctane sulfonic acid co-treated with Cellulose] results in increased expression of NADSYN1 mRNA (PMID 36331819)
- [perfluorooctane sulfonic acid co-treated with Cellulose] results in increased expression of NAGK mRNA (PMID 36331819)
- [perfluorooctane sulfonic acid co-treated with Inulin] results in increased expression of NAGK mRNA (PMID 36331819)
- [perfluorooctane sulfonic acid co-treated with Pectins] results in increased expression of NAGK mRNA (PMID 36331819)
- [perfluorooctane sulfonic acid co-treated with Inulin] results in decreased expression of NAIF1 mRNA (PMID 36331819)
- [perfluorooctane sulfonic acid co-treated with Cellulose] results in increased expression of NAPA mRNA (PMID 36331819)
- [perfluorooctane sulfonic acid co-treated with Cellulose] results in increased expression of NAPEPLD mRNA (PMID 36331819)
- [perfluorooctane sulfonic acid co-treated with Cellulose] results in decreased expression of NAPRT mRNA (PMID 36331819)
- [perfluorooctane sulfonic acid co-treated with Cellulose] results in decreased expression of NARF mRNA (PMID 36331819)
- [perfluorooctane sulfonic acid co-treated with Inulin] results in decreased expression of NARF mRNA (PMID 36331819)
- [perfluorooctane sulfonic acid co-treated with Cellulose] results in decreased expression of NARFL mRNA (PMID 36331819)
- [perfluorooctane sulfonic acid co-treated with Inulin] results in increased expression of NAT1 mRNA (PMID 36331819)
- [perfluorooctane sulfonic acid co-treated with Cellulose] results in decreased expression of NAT8 mRNA (PMID 36331819)
- [perfluorooctane sulfonic acid co-treated with Cellulose] results in decreased expression of NAT8F1 mRNA (PMID 36331819)
- [perfluorooctane sulfonic acid co-treated with Pectins] results in decreased expression of NAT8F1 mRNA (PMID 36331819)
- [perfluorooctane sulfonic acid co-treated with Cellulose] results in decreased expression of NAT8F2 mRNA (PMID 36331819)
- [perfluorooctane sulfonic acid co-treated with Pectins] results in decreased expression of NAT8F2 mRNA (PMID 36331819)
- [perfluorooctane sulfonic acid co-treated with Cellulose] results in increased expression of NAT8F4 mRNA (PMID 36331819)
- [perfluorooctane sulfonic acid co-treated with Pectins] results in increased expression of NAT8F4 mRNA (PMID 36331819)
- [perfluorooctane sulfonic acid co-treated with Inulin] results in increased expression of NAT8F5 mRNA (PMID 36331819)
- [perfluorooctane sulfonic acid co-treated with Cellulose] results in decreased expression of NAT8F7 mRNA (PMID 36331819)
